# artenimol
Type: natural product, approved drug

Targets:
 (pIC50 9.0; plasmodium falciparum tm90c2a; [3H]-hypoxanthine incorporation; PMID 22363211)
 (pIC50 9.0; plasmodium falciparum nf54; [3H]-hypoxanthine incorporation; PMID 22363211)
 (pIC50 8.9; plasmodium falciparum w2; [3H]-hypoxanthine incorporation; PMID 22363211)
 (pIC50 9.1; plasmodium falciparum 7g8; [3H]-hypoxanthine incorporation; PMID 22363211)
 (pIC50 9.0; plasmodium falciparum v1/s; [3H]-hypoxanthine incorporation; PMID 22363211)
 (pIC50 8.8; plasmodium falciparum d6; [3H]-hypoxanthine incorporation; PMID 22363211)
 (pIC50 9.1; plasmodium falciparum k1; [3H]-hypoxanthine incorporation; PMID 22363211)